Possible intracellular signaling pathways activated in chondrocytes upon treatment with pararama hair extract
Human Chondrocyte Activation by Toxins From Premolis semirufa, an Amazon Rainforest Moth Caterpillar: Identifying an Osteoarthritis Signature. Isadora M. Villas-Boas, et al. Front Immunol. 2020;11:2191. PMC7531038, F6

Possible intracellular signaling pathways activated in chondrocytes upon treatment with pararama hair extract. (A) Activation of cells by the complement system or by the interaction between low molecular weight hyaluronan and TLR2/TLR4. (B) Activation of cells by the interaction between low molecular weight hyaluronan and CD44 or by interaction between TGF-β receptors and TGF-β1. Illustration based on the data obtained with the use of the MetaCore pathway analysis tool (GeneGO/Thomson Reuters) and enriched with DEGs, which are highlighted in red boxes. Red boxes with black borders are the molecules that were validated in this study. Studies that assessed proteases that are able to cleave the C3 component and hyaluronidase that is able to cleave HA in the extract: (**7, *9).

Text mining of the figure suggests these Homo sapiens genes: C3, TGFBI, CD44, TLR2, TLR4, TAB1, SMAD4, SMAD2, NFKBIA, MAP2K4, SP1, MMP1, CCL2, CXCL16, VEGFA, IL6
